Regulation of D-secretase in neurodegenerative diseases
δ-secretase in neurodegenerative diseases: mechanisms, regulators and therapeutic opportunities. Zhentao Zhang, et al. Transl Neurodegener. 2020;9:1. PMC6943888, F1

The regulation of δ-secretase in neurodegenerative diseases. The expression of δ-secretase is regulated by the transcriptional factor C/EBPβ, which is regulated by the BDNF/TrkB signalling pathway. δ-secretase is phosphorylated by Akt which inhibits its activity, and SRPK2 which enhances its activity. δ-secretase also cleaves α-synuclein, generating α-synuclein (1–103) fragment and promotes the onset of PD. Furthermore, α-synuclein (1–103) fragment activates MAO-B, which catalyses the oxidative deamination of dopamine and generation of DOPEL. DOPEL further activates δ-secretase. δ-secretase also cleaves TDP-43, which is indicated in FTD/ALS. δ-secretase cleaves APP, promoting the generation of Aβ. δ-secretase also cleaves tau, generating an aggregation-prone fragment. δ-secretase-derived tau fragment enhances BACE1 activity, which further facilitate Aβ production. δ-secretase-derived SET fragments inhibit the dephosphorylation of tau, while δ-secretase-derived SRPK2 fragment affects the alternative splicing of tau. All these pathways promote tau aggregation and the onset of AD

Candidate Homo sapiens genes, from OCR of the figure and alias matching: BDNF, SRPK2, SET, MAOB, APP, STAT1, BACE1, LGMN
Candidate Mus musculus genes, from OCR of the figure and alias matching: Bdnf, Srpk2, Set, da, App, Stat1, Bace1, Lgmn, Pd, Ad
